Veins
Organism: Homo sapiens
Source: UniProt tissue, tissue

Members (7):
1. ADAM33, FRG1, GPBP1, HLA-E, KCNS3, PROCR, TMIGD2